A lipid-related gene of Rattus norvegicus (LIPID MAPS Proteome Database).

Summary: catalyzes the phosphorylation and inactivation of the pyruvate dehydrogenase complex [RGD, Feb 2006]
KEGG pathways: HIF-1 signaling pathway
GO function: kinase activity (IEA)
Domains: Branched-chain alpha-ketoacid dehydrogenase kinase/Pyruvate dehydrogenase kinase, N-terminal; Histidine kinase-like ATPase, C-terminal domain; Signal transduction histidine kinase, core

Name of this entry: Pdk1, pyruvate dehydrogenase kinase, isozyme 1 (Rattus norvegicus).